Automatic matches of the figure's words to Homo sapiens gene names (unchecked): POR, DET1, CR2

Caption: (A) A pathway for cis-carotene and xanthophyll synthesis. Tri-cis-ζ-carotene and tetra-cis-lycopene are isomerised by ZISO and CRTISO to form di-cis-ζ-carotene and lycopene, respectively. ziso and ccr2 mutants accumulate cis-carotenes (; ). In the light, photoisomerisation facilitates cis-carotene isomerisation. Norflurazon (NF) inhibits PDS activity. CAROTENOID CLEAVAGE DIOXYGENASE (CCD) activity may cleave cis-carotenes to generate an apocarotenoid signal (ACS) (; ; ; ). Chemical treatment of seedlings with D15 can inhibit CCD activity and enhance carotenoid accumulation (). Mutants that block the production of lutein (lut2; lutein-deficient 2), strigolactone (max4-3; more axillary branching 4) and abscisic acid (aba1-3; aba deficient 1) were utilised to interrogate the cause of the ccr2 leaf virescence phenotype. (B) Control of prolamellar body (PLB) formation and protein levels during skotomorphogenesis. DET1 acts as a repressor of photomorphogenesis in etiolated tissues to maintain high PIF3 and low HY5 protein levels, which reduce PHOTOSYNTHESIS ASSOCIATED NUCLEAR GENE (PhANG) expression. det1 mutants do not accumulate PORA and do not form a PLB within the etioplast. Upon de-etiolation, the protein levels DET1 and PIF3 decline and HY5 increases, which induces PhANG expression. Grey insert boxes digitally represent published western protein blots for PORA (), PIF3 () and HY5 () in WT and det1 mutant genotypes. Solid black and grey fills represents high and low protein expression, respectively. Green arrows and red lines represent positive and negative regulation, respectively. Abbreviations: GGPP, geranylgeranyl pyrophosphate; PSY, PHYTOENE SYNTHASE; PDS, PHYTOENE DESATURASE, ZDS, ζ-CAROTENE DESATURASE; ZISO, ζ-CAROTENE ISOMERASE; CRTISO, CAROTENOID ISOMERASE.
Paper: A cis-carotene derived apocarotenoid regulates etioplast and chloroplast development. Christopher I Cazzonelli, et al. eLife. 2020;9:e45310. PMC6994220, SF1_1
Pathway figure: cis-carotene biosynthesis and regulation of PLB formation during skotomorphogenesis
